CD40 signalling
Organism: Mus musculus
Source: CellChatDB v2

Ligand -> receptor pairs (+ joins subunits):
Cd40lg -> Itga2b+Itgb3 (secreted signaling; PMID 28676852)
Cd40lg -> Itga5+Itgb1 (secreted signaling; PMID 28676852)
Cd40lg -> Itgam+Itgb2 (secreted signaling; PMID 28676852)
Cd40lg -> Cd40 (cell-cell contact; KEGG: mmu04514)

Ligand-side genes: Cd40lg (CD40 ligand)
Receptor genes: Cd40 (Tumor necrosis factor receptor superfamily member 5); Itga2b (Integrin alpha-IIb); Itga5 (Integrin alpha-5); Itgam (Integrin alpha-M); Itgb1 (Integrin beta-1); Itgb2 (Integrin beta-2); Itgb3 (Integrin beta-3)